# CFH
Organism: Homo sapiens
Protein name: Complement factor H

Receptors in cell-cell communication lists:
1. SELL (L-selectin): listed by Baccin 2019 (via LIANA), CellTalkDB, Cellinker (via LIANA), ConnectomeDB2025, ICELLNET v2, LRdb, NicheNet v1, NicheNet v2, OmniPath ligrecextra, Ramilowski 2015, connectomeDB2020, iTALK; Cell adhesion; secreted ligand; literature supported; stimulation; PMID 10377245, 26198319, 32196115
2. ITGAM (Integrin alpha-M): listed by CellTalkDB, Cellinker (via LIANA), ConnectomeDB2025, LIANA consensus, LRdb, NicheNet v1, NicheNet v2, OmniPath ligrecextra, Ramilowski 2015, connectomeDB2020, iTALK; secreted ligand; literature supported; predicted; PMID 9558116
3. CFB (Complement factor B): listed by NicheNet v2
4. ITGB2 (Integrin beta-2): listed by ConnectomeDB2025; PMID 9558116